MNXR206350: reaction in the MetaNetX namespace

Reaction: PMF (MNXM01) [side 1] + Phenylalanyl-prolyl-arginine (MNXM1510273) [side 1] = PMF (MNXM01) [side 2] + Phenylalanyl-prolyl-arginine (MNXM1510273) [side 2]
Mass and charge balanced. Transport between compartments.

The same reaction in each source database:
- VMH PHEPROARGt: h [extracellular] + Phenylalanyl-Prolyl-Arginine [extracellular] => h [cytosol] + Phenylalanyl-Prolyl-Arginine [cytosol]
